olivetol biosynthesis

Source: MetaCyc pathway diagram

Processes:
1. 2 malonyl-CoA + hexanoyl-CoA + 2 H+ => 2 CO2 + 2 coenzyme A + 3,5-dioxodecanoyl-CoA
   catalysed by: tetraketide synthase/olivetol synthase
2. 3,5-dioxodecanoyl-CoA + H+ + malonyl-CoA => coenzyme A + CO2 + 3,5,7-trioxododecanoyl-CoA
   catalysed by: tetraketide synthase/olivetol synthase
3. 3,5,7-trioxododecanoyl-CoA => olivetol + coenzyme A + CO2
   catalysed by: tetraketide synthase/olivetol synthase
4. 3,5,7-trioxododecanoyl-CoA => H+ + coenzyme A + tetraketide pyrone
   catalysed by: tetraketide synthase/olivetol synthase
5. 3,5-dioxodecanoyl-CoA => H+ + triketide pyrone + coenzyme A
   catalysed by: tetraketide synthase/olivetol synthase

Identifier: PWY-7105
